MNXR187856: reaction in the MetaNetX namespace

Reaction: (7Z,10Z)-hexadecadienoate-sn2-monogalactosyldiacylglycerol + 2 Oxidized-ferredoxins + 2 H2O = 1-acyl,2-(7Z)-hexadecenoate-monogalactosyldiacylglycerol + 2 Reduced-ferredoxins + O2
Not balanced or not checked.

The same reaction in each source database:
- ModelSEED rxn48198: O2 + 2 H+ + 2 Reduced-ferredoxins + CPD-17296 = 2 H2O + 2 Oxidized-ferredoxins + CPD-17297
